iG2583_1286: genome-scale metabolic model of Escherichia coli O55:H7 str. CB9615
A model in the BiGG Models knowledgebase.

The model has 2704 reactions, 1919 metabolites and 1282 genes. Metabolites by compartment: cytosol 1062, periplasm 472, extracellular space 385.

Subsystems (reactions, genes):
- Extracellular exchange: 384, 0
- Transport, Inner Membrane: 321, 235
- Transport, Outer Membrane Porin: 271, 7
- Glycerophospholipid Metabolism: 246, 24
- Cofactor and Prosthetic Group Biosynthesis: 225, 179
- Alternate Carbon Metabolism: 176, 150
- Nucleotide Salvage Pathway: 140, 77
- Cell Envelope Biosynthesis: 132, 49
- Inorganic Ion Transport and Metabolism: 115, 71
- Lipopolysaccharide Biosynthesis / Recycling: 56, 43
- Membrane Lipid Metabolism: 52, 14
- Oxidative Phosphorylation: 49, 83
- Transport, Outer Membrane: 46, 24
- Arginine and Proline Metabolism: 41, 40
- Murein Recycling: 38, 29
- Unassigned: 27, 34
- Purine and Pyrimidine Biosynthesis: 26, 22
- Tyrosine, Tryptophan, and Phenylalanine Metabolism: 23, 24
- tRNA Charging: 22, 23
- Glycolysis/Gluconeogenesis: 22, 32
- Threonine and Lysine Metabolism: 19, 19
- Transport Outer Membrane Porin: 19, 5
- Valine, Leucine, and Isoleucine Metabolism: 16, 15
- Murein Biosynthesis: 15, 10
- Transport: 15, 14
- Citric Acid Cycle: 14, 21
- Cysteine Metabolism: 14, 25
- Methionine Metabolism: 14, 13
- Glycine and Serine Metabolism: 14, 14
- Pentose Phosphate Pathway: 12, 12
- Transport; Inner Membrane: 12, 1
- Reactions with no subsystem: 12, 11
- Pyruvate Metabolism: 10, 22
- Alanine and Aspartate Metabolism: 10, 13
- Nitrogen Metabolism: 10, 15
- Histidine Metabolism: 10, 9
- Methylglyoxal Metabolism: 9, 8
- Folate Metabolism: 9, 10
- Anaplerotic Reactions: 8, 10
- Intracellular demand: 7, 0
- Glutamate Metabolism: 5, 8
- Transport Inner Membrane: 5, 2
- Biomass and maintenance functions: 4, 2
- Glyoxylate Metabolism: 4, 4
- Exchange: 4, 5
- Pentose and Glucuronate Interconversions: 4, 3
- Lysine Metabolism: 3, 3
- penicillin breakdown: 2, 4
- Alternate Carbon source: 2, 5
- Lipopolysaccharide Biosynthesis Recycling: 2, 6
- Transport Outer Membrane: 1, 5
- Histidine metabolism: 1, 0
- Translation: 1, 1
- Glutamate metabolism: 1, 2
- Aromatic Acid Breakdown: 1, 4
- Tryptophan metabolism: 1, 1
- Benzoate degradation: 1, 1
- purine metabolism: 1, 1

Biomass reaction E. coli biomass objective function (iJO1366) - WT - with 53.95 GAM estimate: 0.000223 10-Formyltetrahydrofolate [cytosol] + 0.000223 2-Demethylmenaquinol 8 [cytosol] + 2.5e-05 [2Fe-2S] iron-sulfur cluster [cytosol] + 0.000248 [4Fe-4S] iron-sulfur cluster [cytosol] + 0.000223 5-Methyltetrahydrofolate [cytosol] + 0.000279 Acetyl-CoA [cytosol] + 0.000223 Adenosylcobalamin [cytosol] + 0.499149 L-Alanine [cytosol] + 0.000223 S-Adenosyl-L-methionine [cytosol] + 0.28742 L-Arginine [cytosol] + 0.234232 L-Asparagine [cytosol] + 0.234232 L-Aspartate [cytosol] + 54.12 ATP [cytosol] + 0.000116 Bis-molybdopterin guanine dinucleotide [cytosol] + 2e-06 Biotin [cytosol] + 0.004952 Calcium [cytosol] + 0.000223 Chorismate [cytosol] + 0.004952 Chloride [cytosol] + 0.002944 Cardiolipin (tetrahexadecanoyl, n-C16:0) [periplasm] + 0.00229 Cardiolipin (tetrahexadec-9-enoyl, n-C16:1) [periplasm] + 0.00118 Cardiolipin (tetraoctadec-11-enoyl, n-C18:1) [periplasm] + 0.000168 Coenzyme A [cytosol] + 2.4e-05 Co2+ [cytosol] + 0.008151 Core oligosaccharide lipid A [extracellular space] + 0.129799 CTP [cytosol] + 0.000674 Copper [cytosol] + 0.088988 L-Cysteine [cytosol] + 0.024805 DATP [cytosol] + 0.025612 DCTP [cytosol] + 0.025612 DGTP [cytosol] + 0.024805 DTTP [cytosol] + 0.000223 Enterochelin [cytosol] + 0.000223 Flavin adenine dinucleotide oxidized [cytosol] + 0.006388 Fe2+ [cytosol] + 0.007428 Iron (Fe3+) [cytosol] + 0.255712 L-Glutamine [cytosol] + 0.255712 L-Glutamate [cytosol] + 0.595297 Glycine [cytosol] + 0.154187 Glycogen [cytosol] + 0.000223 Reduced glutathione [cytosol] + 0.209121 GTP [cytosol] + 48.7529 H2O [cytosol] + 0.000223 Heme O [cytosol] + 0.092056 L-Histidine [cytosol] + 0.282306 L-Isoleucine [cytosol] + 0.18569 Potassium [cytosol] + 0.437778 L-Leucine [cytosol] + 3e-06 Lipoate (protein bound) [cytosol] + 0.333448 L-Lysine [cytosol] + 3.1e-05 Malonyl CoA [cytosol] + 0.149336 L-Methionine [cytosol] + 0.008253 Magnesium [cytosol] + 0.000223 5,10-Methylenetetrahydrofolate [cytosol] + 0.000658 Manganese [cytosol] + 7e-06 Molybdate [cytosol] + 7e-06 Molybdopterin cytosine dinucleotide [cytosol] + 7e-06 Molybdopterin guanine dinucleotide [cytosol] + 0.000223 Menaquinol 8 [cytosol] + 0.001345 Two linked disacharide tripeptide murein units (uncrosslinked, middle of chain) [periplasm] + 0.000605 Two disacharide linked murein units, tripeptide crosslinked tetrapeptide (A2pm->D-ala) (middle of chain) [periplasm] + 0.005381 Two linked disacharide tetrapeptide murein units (uncrosslinked, middle of chain) [periplasm] + 0.005448 Two disacharide linked murein units, tetrapeptide corsslinked tetrapeptide (A2pm->D-ala) (middle of chain) [periplasm] + 0.000673 Three disacharide linked murein units (tetrapeptide crosslinked tetrapeptide (A2pm->D-ala) & tetrapeptide corsslinked tetrapeptide (A2pm->D-ala)) (middle of chain) [periplasm] + 0.001787 Nicotinamide adenine dinucleotide [cytosol] + 4.5e-05 Nicotinamide adenine dinucleotide - reduced [cytosol] + 0.000112 Nicotinamide adenine dinucleotide phosphate [cytosol] + 0.000335 Nicotinamide adenine dinucleotide phosphate - reduced [cytosol] + 0.012379 Ammonium [cytosol] + 0.000307 Nickel [cytosol] + 0.012366 Phosphatidylethanolamine (dihexadecanoyl, n-C16:0) [cytosol] + 0.031798 Phosphatidylethanolamine (dihexadecanoyl, n-C16:0) [periplasm] + 0.009618 Phosphatidylethanolamine (dihexadec-9enoyl, n-C16:1) [cytosol] + 0.024732 Phosphatidylethanolamine (dihexadec-9enoyl, n-C16:1) [periplasm] + 0.004957 Phosphatidylethanolamine (dioctadec-11-enoyl, n-C18:1) [cytosol] + 0.012747 Phosphatidylethanolamine (dioctadec-11-enoyl, n-C18:1) [periplasm] + 0.005707 Phosphatidylglycerol (dihexadecanoyl, n-C16:0) [cytosol] + 0.004892 Phosphatidylglycerol (dihexadecanoyl, n-C16:0) [periplasm] + 0.004439 Phosphatidylglycerol (dihexadec-9-enoyl, n-C16:1) [cytosol] + 0.003805 Phosphatidylglycerol (dihexadec-9-enoyl, n-C16:1) [periplasm] + 0.002288 Phosphatidylglycerol (dioctadec-11-enoyl, n-C18:1) [cytosol] + 0.001961 Phosphatidylglycerol (dioctadec-11-enoyl, n-C18:1) [periplasm] + 0.180021 L-Phenylalanine [cytosol] + 0.000223 Protoheme [cytosol] + 0.214798 L-Proline [cytosol] + 0.03327 Putrescine [cytosol] + 0.000223 Pyridoxal 5'-phosphate [cytosol] + 0.000223 Ubiquinol-8 [cytosol] + 0.000223 Riboflavin [cytosol] + 0.209684 L-Serine [cytosol] + 0.000223 Siroheme [cytosol] + 0.004126 Sulfate [cytosol] + 0.006744 Spermidine [cytosol] + 9.8e-05 Succinyl-CoA [cytosol] + 0.000223 5,6,7,8-Tetrahydrofolate [cytosol] + 0.000223 Thiamine diphosphate [cytosol] + 0.246506 L-Threonine [cytosol] + 0.055234 L-Tryptophan [cytosol] + 0.133993 L-Tyrosine [cytosol] + 5.5e-05 Undecaprenyl diphosphate [cytosol] + 0.140101 UTP [cytosol] + 0.411184 L-Valine [cytosol] + 0.000324 Zinc [cytosol] => 53.95 ADP [cytosol] + 53.95 H+ [cytosol] + 53.9459 Phosphate [cytosol] + 0.749831 Diphosphate [cytosol]

Biomass reaction E. coli biomass objective function (iJO1366) - core - with 53.95 GAM estimate: 0.000223 10-Formyltetrahydrofolate [cytosol] + 2.6e-05 [2Fe-2S] iron-sulfur cluster [cytosol] + 0.000223 2-Octaprenyl-6-hydroxyphenol [cytosol] + 0.00026 [4Fe-4S] iron-sulfur cluster [cytosol] + 0.513689 L-Alanine [cytosol] + 0.000223 S-Adenosyl-L-methionine [cytosol] + 0.295792 L-Arginine [cytosol] + 0.241055 L-Asparagine [cytosol] + 0.241055 L-Aspartate [cytosol] + 54.1248 ATP [cytosol] + 0.000122 Bis-molybdopterin guanine dinucleotide [cytosol] + 2e-06 Biotin [cytosol] + 0.005205 Calcium [cytosol] + 0.005205 Chloride [cytosol] + 0.000576 Coenzyme A [cytosol] + 2.5e-05 Co2+ [cytosol] + 0.133508 CTP [cytosol] + 0.000709 Copper [cytosol] + 0.09158 L-Cysteine [cytosol] + 0.026166 DATP [cytosol] + 0.027017 DCTP [cytosol] + 0.027017 DGTP [cytosol] + 0.026166 DTTP [cytosol] + 0.000223 Flavin adenine dinucleotide oxidized [cytosol] + 0.006715 Fe2+ [cytosol] + 0.007808 Iron (Fe3+) [cytosol] + 0.26316 L-Glutamine [cytosol] + 0.26316 L-Glutamate [cytosol] + 0.612638 Glycine [cytosol] + 0.215096 GTP [cytosol] + 48.6015 H2O [cytosol] + 0.094738 L-Histidine [cytosol] + 0.290529 L-Isoleucine [cytosol] + 0.195193 Potassium [cytosol] + 0.019456 KDO(2)-lipid IV(A) [extracellular space] + 0.450531 L-Leucine [cytosol] + 0.343161 L-Lysine [cytosol] + 0.153686 L-Methionine [cytosol] + 0.008675 Magnesium [cytosol] + 0.000223 5,10-Methylenetetrahydrofolate [cytosol] + 0.000691 Manganese [cytosol] + 7e-06 Molybdate [cytosol] + 0.013894 Two disacharide linked murein units, pentapeptide crosslinked tetrapeptide (A2pm->D-ala) (middle of chain) [periplasm] + 0.001831 Nicotinamide adenine dinucleotide [cytosol] + 0.000447 Nicotinamide adenine dinucleotide phosphate [cytosol] + 0.013013 Ammonium [cytosol] + 0.000323 Nickel [cytosol] + 0.017868 Phosphatidylethanolamine (dihexadecanoyl, n-C16:0) [cytosol] + 0.045946 Phosphatidylethanolamine (dihexadecanoyl, n-C16:0) [periplasm] + 0.054154 Phosphatidylethanolamine (dihexadec-9enoyl, n-C16:1) [cytosol] + 0.02106 Phosphatidylethanolamine (dihexadec-9enoyl, n-C16:1) [periplasm] + 0.185265 L-Phenylalanine [cytosol] + 0.000223 Protoheme [cytosol] + 0.221055 L-Proline [cytosol] + 0.000223 Pyridoxal 5'-phosphate [cytosol] + 0.000223 Riboflavin [cytosol] + 0.215792 L-Serine [cytosol] + 0.000223 Siroheme [cytosol] + 0.004338 Sulfate [cytosol] + 0.000223 5,6,7,8-Tetrahydrofolate [cytosol] + 0.000223 Thiamine diphosphate [cytosol] + 0.253687 L-Threonine [cytosol] + 0.056843 L-Tryptophan [cytosol] + 0.137896 L-Tyrosine [cytosol] + 5.5e-05 Undecaprenyl diphosphate [cytosol] + 0.144104 UTP [cytosol] + 0.423162 L-Valine [cytosol] + 0.000341 Zinc [cytosol] => 53.95 ADP [cytosol] + 53.95 H+ [cytosol] + 53.9457 Phosphate [cytosol] + 0.773903 Diphosphate [cytosol]